Organism: Aliarcobacter butzleri (strain RM4018) (Arcobacter butzleri)

Member: Phospho-N-acetylmuramoyl-pentapeptide-transferase, gene mraY (Abu_1899), UniProt A8EW04, EC 2.7.8.13
  UDP-N-acetyl-alpha-D-muramoyl-L-alanyl-gamma-D-glutamyl-meso-2,6-diaminopimeloyl-D-alanyl-D-alanine + di-trans,octa-cis-undecaprenyl phosphate = di-trans,octa-cis-undecaprenyl diphospho-N-acetyl-alpha-D-muramoyl-L-alanyl-D-glutamyl-meso-2,6-diaminopimeloyl-D-alanyl-D-alanine + UMP [RHEA:28386]
  Cofactors: Mg(2+)
  Location: Cell inner membrane; Multi-pass membrane protein
  Function: Catalyzes the initial step of the lipid cycle reactions in the biosynthesis of the cell wall peptidoglycan: transfers peptidoglycan precursor phospho-MurNAc-pentapeptide from UDP-MurNAc-pentapeptide onto the lipid carrier undecaprenyl phosphate, yielding undecaprenyl-pyrophosphoryl-MurNAc-pentapeptide, known as lipid I.
  Evidence for the pathway: by sequence model
Member: UDP-N-acetylglucosamine 1-carboxyvinyltransferase, gene murA (Abu_1843), UniProt A8EVW0, EC 2.5.1.7
  phosphoenolpyruvate + UDP-N-acetyl-alpha-D-glucosamine = UDP-N-acetyl-3-O-(1-carboxyvinyl)-alpha-D-glucosamine + phosphate [RHEA:18681]
  Location: Cytoplasm
  Function: Cell wall formation. Adds enolpyruvyl to UDP-N-acetylglucosamine.
  Evidence for the pathway: by sequence model
Member: Glutamate racemase, gene murI (Abu_0286), UniProt A8ERI7, EC 5.1.1.3
  L-glutamate = D-glutamate [RHEA:12813]
  Evidence for the pathway: by sequence model

Pathway: peptidoglycan biosynthesis (cell wall biogenesis) in Aliarcobacter butzleri (strain RM4018) (Arcobacter butzleri).
